MNXR113988: S-adenosyl-L-methionine:3-[(1-carboxyvinyl)-oxy]benzoate adenosyltransferase (bicarbonate-hydrolysing, 6-amino-6-deoxyfutalosine-forming)

Reaction: hydrogencarbonate (MNXM1094693) + H(+) (MNXM1) + 6-amino-6-deoxyfutalosine (MNXM41844) + L-methionine (MNXM738804) = S-adenosyl-L-methionine (MNXM1363767) + 3-[(1-carboxyvinyl)-oxy]benzoate (MNXM145735) + H2O (WATER)
Mass and charge balanced.
EC numbers: 2.5.1.120 (aminodeoxyfutalosine synthase)

The same reaction in each source database:
- KEGG R10667 (S-adenosyl-L-methionine:3-[(1-carboxyvinyl)-oxy]benzoate adenosyltransferase (bicarbonate-hydrolysing, 6-amino-6-deoxyfutalosine-forming)): S-Adenosyl-L-methionine + 3-[(1-Carboxyvinyl)oxy]benzoate + H2O <=> 6-Amino-6-deoxyfutalosine + L-Methionine + HCO3-
- MetaCyc RXN-15264: S-adenosyl-L-methionine + 3-[(1-carboxyvinyl)oxy]benzoate + H2O => 6-amino-6-deoxyfutalosine + L-methionine + hydrogen carbonate + H+
- Rhea 33075: 3-[(1-carboxyvinyl)-oxy]benzoate + S-adenosyl-L-methionine + H2O = 6-amino-6-deoxyfutalosine + hydrogencarbonate + L-methionine + H(+)
- ModelSEED rxn40411 (S-adenosyl-L-methionine:3-[(1-carboxyvinyl)-oxy]benzoate adenosyltransferase (bicarbonate-hydrolysing, 6-amino-6-deoxyfutalosine-forming)): H2O + S-Adenosyl-L-methionine + 3-[(1-Carboxyvinyl)oxy]benzoate = L-Methionine + H+ + H2CO3 + 6-amino-6-deoxyfutalosine
- VMH ADXFTSNT: Water + S-Adenosyl-L-methionine + 3-[(1-Carboxyvinyl)oxy]benzoate => L-methionine + Bicarbonate + 6-Amino-6-deoxyfutalosine
